A compound

Reactions:
  this compound + H2O <=> myo-Inositol + Orthophosphate (R07343, EC 3.1.3.25)

Name of this compound: myo-Inositol phosphate
KEGG compound C15585

Comment:
  Generic compound in reaction hierarchy

Cross-references:
  PubChem: 17396577
